Pathway figure: Activation of the Na+-K+ pump by hyposmolality through tyrosine kinase-dependent Cl− conductance in Xenopus renal epithelial A6 cells
Paper: Activation of the Na+-K+ pump by hyposmolality through tyrosine kinase-dependent Cl− conductance in Xenopus renal epithelial A6 cells. Naomi Niisato, et al. J Physiol. 1999 Jul 15;518(Pt 2):417-432. PMC2269433, F17
Candidate Homo sapiens genes, from OCR of the figure and alias matching: BRD2, WDTC1, PTK2B

Caption: (1) Hyposmolality activates PTK. (2) PTK increases the basolateral Cl− conductance. (3) The basolateral Cl− conductance stimulates the Na+-K+ pump, although it is still unclear if the Cl− conductance directly links the Na+-K+ pump activity. (+) signifies a stimulatory effect.
